2-chlorobenzaldehyde
Homo sapiens, Comparative Toxicogenomics Database, MeSH C059341

Interactions in context:
- AKR1B1 protein results in increased reduction of 2-chlorobenzaldehyde (PMID 10510318)
